Pathway figure: Schematic representation of the functional/physical relationship between Dystrophin-Syntrophins-nNOS pathway and miRNAs involved in such signaling, both in a WT and a DMD context
Paper: Non-Coding RNAs in Muscle Dystrophies. Daniela Erriquez, et al. Int J Mol Sci. 2013 Oct;14(10):19681-19704. PMC3821580, F2
Candidate Homo sapiens genes, from OCR of the figure and alias matching: DMD, SNTB1, HDAC2, COL1A1, G6PD, ELN
